Organism: Candida albicans SC5314
Source: YEASTRACT+
Targets: 492 genes: 0 with DNA binding evidence, 492 with expression evidence, 0 with both
Sign: positive means that the factor raises the gene's expression

Microarray analysis - WT vs TF Deletion (indirect evidence; PMID 22359502). Strain DAY185. Condition: Grown from overnight YPD cultures and inoculated into 50 ml Spider medium at OD 0.2 for 8 hours at 37°C with 220-rpm agitation. Transcription factor gene deletion. Genes negatively regulated (11):
AOX2, C3_01540W_A, C4_04250W_A, CAT1, CSH1, DDR48, FDH1, MAE1, PGA1, PIL1, SOD4

Microarray analysis - wt vs TF mutant (indirect evidence; PMID 22359502). Strain SC5314. Condition: Spider medium. Genes positively regulated (13):
CRH12, HSP104, HYR3, IFF5, PCK1, PGA12, PGA17, PGA37, PGA42, PGA44, SAP6, TEC1, UEC1

Microarray analysis - wt vs TF mutant (indirect evidence; PMID 22359502). Strain SC5314. Condition: Spider medium. Genes negatively regulated (5):
CSR1, PGA19, PRA1, ZRT101, ZRT2

RNA-seq - wt vs TF mutant (indirect evidence; PMID 29069103). Strain SC5314. Condition: Todd-Hewitt agar at 37.C for 24 h. Genes negatively regulated (14):
AAP1, ACO1, C1_05950C_A, C2_05330C_A, C2_09570C_A, C3_06560W_A, C4_02080W_A, C5_00510W_A, DED1, HGT12, HGT16, MET6, PGA7, UGA1

RNA-seq - wt vs TF mutant (indirect evidence; PMID 29069103). Strain SN152. Condition: Todd-Hewitt growth at 37.C for 24h. Genes positively regulated (2):
C2_08300C_A, C6_02080W_A

Microarray analysis - WT vs TF Deletion (indirect evidence; PMID 22359502). Strain DAY185. Condition: Grown from overnight YPD cultures and inoculated into 50 ml Spider medium at OD 0.2 for 8 hours at 37°C with 220-rpm agitation. Transcription factor gene deletion. Genes positively regulated (81):
ACE2, ADH1, AGP2, ALS1, ALS2, ALS5, ALS6, C1_05160C_A, C1_11270W_A, C1_11850W_A, C4_01710C_A, C6_03370W_A, C7_01510W_A, CHT2, CRZ2, CR_08260C_A, CR_10310W_A, CSA1, CSA2, FGR23, FGR41, GAL1, GCA1, GNP1, GPD1,
GSL1, HGT12, HGT6, HWP2, IFE2, IFF3, IFF4, KGD1, MDR1, MET10, PBR1, PFK2, PGA10, PGA11, PGA15, PGA16, PGA22, PGA25, PGA26, PGA28, PGA30, PGA31, PGA39, PGA45, PGA46,
PGA50, PGA57, PGA58, PGA6, PGA60, PGA61, PHO89, PHR2, PIR1, PLB3, QDR1, RBT1, RHD3, RHR2, RME1, SAP1, SAP2, SAP3, SAP4, SAP8, SAP9, SMF3, SOD6, SPR1, SSK1,
TOR1, TPO3, TRR1, TYE7, VPS28, YWP1

RNA-seq analysis - WT vs TF Deletion (indirect evidence; PMID 29069103). Strain SN250. Condition: Grown on Todd-Hewitt agar at 37°C for 24 h. Trancription factor gene deletion. Genes regulated, sign not stated (332):
ACF2, ACH1, ADAEC, ADK1, AGP2, AHP1, ALA1, ALG2, ALS2, ALS4, ALS5, ALS9, AMO1, AMS1, ANB1, AOX2, APA2, ARA1, ARC18, ARD, ARP4, ASR1, ASR2, AYR2, BLP1,
BMT4, C1_00420W_A, C1_01930W_A, C1_04590W_A, C1_06660W_A, C1_10280C_A, C1_11320C_A, C1_12370W_A, C1_14060W_A, C2_00510W_A, C2_05770W_A, C2_06570C_A, C2_07140W_A, C2_07630C_A, C2_08100W_A, C2_08390W_A, C3_00170C_A, C3_00360W_A, C3_01540W_A, C3_03210W_A, C3_03410C_A, C3_04210W_A, C3_05250C_A, C3_06860C_A, C4_02340W_A,
C4_02620C_A, C4_04160W_A, C5_00100C_A, C5_01070C_A, SRG1, C5_03490C_A, C5_04470C_A, C5_04480C_A, C6_00190W_A, NUO3, C6_00210W_A, C6_00240C_A, C6_00250W_A, C6_00270W_A, C6_00360C_A, C6_00380C_A, C6_00390W_A, C6_00400C_A, C6_00430C_A, C6_00500C_A, C6_00540W_A, C6_00550W_A, C6_00560W_A, C6_00640C_A, C6_00660C_A,
C6_00680C_A, C6_00690W_A, C6_00700C_A, C6_00760W_A, C6_00800C_A, GPX31, C6_00890W_A, C6_00900C_A, AIP5, C6_00930C_A, AEP1, C6_01120C_A, C6_01210W_A, C6_01300W_A, C6_01350W_A, C6_01360W_A, C6_01370W_A, C6_01380C_A, C6_01420C_A, C6_01560W_A, C6_01590W_A, C6_01850W_A, C6_01890C_A, C6_01920C_A, C6_01950C_A,
C6_01960W_A, C6_01980C_A, C6_02030C_A, C6_02090C_A, C6_02150C_A, C6_02160W_A, C6_02180W_A, C6_02190C_A, C6_02200C_A, C6_02230W_A, C6_02280W_A, C6_02350C_A, C6_02370C_A, C6_02410W_A, C6_02460C_A, C6_02470W_A, C6_02490C_A, C6_02530C_A, C6_02560W_A, C6_02680W_A, C6_02740W_A, C6_02790C_A, C6_02800W_A, C6_02810C_A, C6_02880W_A,
C6_02900C_A, C6_02930W_A, C6_02960W_A, C6_03050C_A, C6_03110C_A, EMF1, C6_03210C_A, C6_03260W_A, C6_03300C_A, C6_03310W_A, C6_03320W_A, C6_03330C_A, C6_03370W_A, C6_03380W_A, C6_03430C_A, C6_03520C_A, C6_03590C_A, C6_03730C_A, C6_03780C_A, C6_03800C_A, C6_03820C_A, C6_03880W_A, C6_03910C_A, C6_03950C_A, C6_03960W_A,
C6_04060W_A, C6_04070C_A, C6_04080W_A, C6_04100W_A, C6_04110W_A, C6_04120C_A, C6_04180W_A, C6_04190C_A, C6_04280W_A, C6_04450W_A, C6_04480C_A, C6_04530C_A, C6_04560W_A, C7_00430W_A, C7_00920C_A, C7_03030W_A, C7_03310W_A, CAN3, CAT1, CCP1, CDC37, CDC39, CHC1, CHK1, CHT2,
CIC1, CIRT4B, CLN3, CNH1, COQ3, COX15, CRD2, CR_00290W_A, CR_02880W_A, CR_04820W_A, CR_05750W_A, CR_08420W_A, CR_08920W_A, CR_09140C_A, CR_09580C_A, CSH1, CSP37, CTA1, CTM1, CZF1, DAG7, DAK2, DDR48, DHH1, DOG1,
DOT5, DPP3, ECM331, ECM4, EXO84, FAS1, FAS2, FCA1, FET34, FGR17, FPG1, FRP1, FRP2, FRP3, FRP6, GAD1, GCA1, GCA2, GCV1, GCV2, GDH2, GIT1, GIT2, GIT3, GLC3,
GLE2, GLK1, GLX3, GPX2, GPX3, GRE2, HAL21, HAT2, HCH1, HET1, HGT1, HGT2, HMX1, HOC1, HSP31, HSP70, HXT5, IFD6, IFR2, IPK1, IRO1, ISA1, KGD1, KTR4, MCR1,
MDL2, MEP1, MIF2, MNN15, MRF1, MRT4, NAG6, NAM2, NIP7, NOG2, NUP82, OAC1, OPT6, ORM1, OSM1, OYE2, OYE23, PBP2, PEP3, PEX11, PGA23, PGA25, PGA45, PGK1, PHO8,
PHO86, PHO89, PMA1, POL5, POP2, PSA2, PST1, PTP2, PTP3, QCR7, RAD52, RAV2, RBE1, RBT4, RBT5, RHD1, RHD3, RPL10A, RPL25, RPL32, RTA4, RVS167, SAC6, SAM2, SAR1,
SBA1, SEC12, SEC20, SEC27, SEC5, SEC8, SEC9, SHE3, SKI8, SNF4, SOU1, SPB1, SRO77, SRR1, SSK1, SUN41, SUR7, SWD3, TEL1, TOP1, TPS1, TSM1, UBC15, UCF1, UGA6,
URA3, VPS15, WH11, WOR3, XYL2, YHB1, YKE2

RNA-seq - wt vs TF mutant (indirect evidence; PMID 29069103). Strain SC5314. Condition: Todd-Hewitt agar at 37.C for 24 h. Genes positively regulated (52):
ADH5, ARO10, IFD1, C1_07840W_A, C1_09980C_A, C2_08330W_A, C4_01230C_A, C4_03200C_A, C4_03530W_A, C6_00090W_A, C6_00230W_A, C6_00310W_A, C6_01050W_A, C6_01220C_A, C6_02310W_A, C6_02380W_A, C6_02420W_A, VPS9, C6_03290W_A, C6_03420W_A, C6_03440W_A, C6_04240W_A, C6_04260C_A, C6_04340W_A, C6_04420W_A,
C6_04440C_A, CDC50, CPH2, CTR1, CWH8, GLK4, GRE3, GRP2, HBR2, HRR25, HXK1, HXK2, IFG3, ILS1, INO1, NOP8, PGI1, PGM2, POP4, RIM9, RNH1, SHM2, STV1, SUR2, TIF3,
TRA1, VID27

Regulon: TRY4 regulon
Systematic name: C3_05050W_A
Product: Try4p
